Escherichia coli K-12 MG1655: enzymatic reactions outside pathways, EC 2.7

Source: EcoCyc

Reactions:
- nitrogen regulatory protein PII-1 + UTP => uridylyl-[protein PII-1] + diphosphate (EC 2.7.7.59; RXN0-7378)
   enzyme: [protein PII-1] uridylyltransferase, encoded by glnD (b0167); cofactors: Mn2+, Mg2+; inhibited by L-glutamine; Km GTP 940 µM, CTP 380 µM, ATP 1870 µM, nitrogen regulatory protein PII-1 3 µM, UTP 40 µM; kcat nitrogen regulatory protein PII-1 2.28333 /s; evidence: experimental, PMID 6130097, 26660, 9737855
- a [protein]-(L-serine/L-threonine) + ATP => an O-(5'-adenylyl)-L-serine/L-threonine-[protein] + diphosphate (EC 2.7.7.108; RXN0-7371)
   enzyme: protein adenylyltransferase, encoded by selO (b1706); Km ATP 2 µM; evidence: experimental, PMID 30270044
- a [glutamine-synthetase]-L-tyrosine + ATP => a [glutamine synthetase]-O4-(5'-adenylyl)-L-tyrosine + diphosphate (EC 2.7.7.42; GSADENYLATION-RXN)
   enzyme: glutamine synthetase adenylyltransferase, encoded by glnE (b3053); cofactors: Mg2+; activated by L-glutamine, nitrogen regulatory protein PII-1; inhibited by coenzyme A, 3-phospho-D-glycerate, (S)-malate, fructose 1,6-bisphosphate, sulfate, diphosphate, 2-oxoglutarate, citrate, oxaloacetate, phosphoenolpyruvate, β-D-fructofuranose 6-phosphate, phosphate; evidence: experimental
- a [protein]-(L-serine/L-threonine) + ATP => a [protein] (L-serine/L-threonine) phosphate + ADP + H+ (EC 2.7.11, 2.7.11.11, 2.7.12.1, 2.7.11.12, 2.7.11.17, 2.7.11.1, 2.7.11.13, 2.7.11.22, 2.7.11.21, 2.7.11.34, 2.7.11.31; PROTEIN-KINASE-RXN)
   enzyme: serine/threonine protein kinase, encoded by srkA (b3859); evidence: experimental, PMID 17302814, 23416055
   enzyme: protein kinase, encoded by yeaG (b1783); cofactors: Mn2+; evidence: experimental, PMID 18276156, 33889145
- ATP + a [protein]-L-histidine => a protein-Nπ-phospho-L-histidine + ADP + H+ (EC 2.7.13.1; 2.7.13.1-RXN)
   enzyme: protein-histidine pros-kinase, encoded by cusS (b0570); evidence: experimental, PMID 15522865, 30530842
- nitrogen regulatory protein PII-2 + UTP => diphosphate + uridylyl-[protein PII-2] (EC 2.7.7.59; RXN0-801)
   enzyme: [protein PII-2] uridylyltransferase, encoded by glnD (b0167); evidence: experimental, PMID 8843440, 10231487
- a [glutamine synthetase]-O4-(5'-adenylyl)-L-tyrosine + phosphate => a [glutamine-synthetase]-L-tyrosine + ADP (EC 2.7.7.89; GSDEADENYLATION-RXN; location: cytosol)
   enzyme: glutamine synthetase deadenylase, encoded by glnE (b3053); cofactors: Mn2+; activated by phosphate, arsenate, 2-oxoglutarate, UTP; inhibited by diphosphate, L-glutamine; evidence: experimental
- phosphoenolpyruvate + an [HPr]-L-histidine => pyruvate + an [HPr protein]-Nπ-phospho-L-histidine (EC 2.7.3.9; 2.7.3.9-RXN)
   enzyme: phosphoenol pyruvate:protein phosphotransferase, encoded by ptsI (b2416); cofactors: Mg2+; inhibited by 2-oxoglutarate (competitive), oxalate (mixed); Km phosphoenolpyruvate 180 µM, an [HPr]-L-histidine 9 µM; evidence: experimental, PMID 6992959
- an isocitrate dehydrogenase + ATP <=> ADP + a phosphorylated isocitrate dehydrogenase (EC 2.7.11.5; PHOSICITDEHASE-RXN)
   enzyme: isocitrate dehydrogenase kinase, encoded by aceK (b4016); cofactors: Mg2+; inhibited by NADPH (competitive), ADP, AMP, 2-oxoglutarate, phosphoenolpyruvate, pyruvate, NADP+, β-D-fructofuranose 6-phosphate, glyoxylate, isocitrate (competitive), oxaloacetate, 3-phospho-D-glycerate, citrate; Km ATP 88 µM, an isocitrate dehydrogenase 0.23 µM, an isocitrate dehydrogenase 2.6 µM, ATP 16 µM, an isocitrate dehydrogenase 0.35 µM; evidence: experimental, PMID 6292732, 6329757, 8620880, 8702587, 10625615, 20505668, 27528271, 30311020, 31235769
- serine/threonine-protein kinase toxin HipA + ATP => phosphorylated serine/threonine-protein kinase HipA + ADP (EC 2.7.11; RXN0-5211)
   enzyme: serine/threonine kinase, encoded by hipA (b1507); cofactors: Mg2+; evidence: experimental, PMID 17041039, 24095282, 24343429
- D-glucosamine + ATP => D-glucosamine-6-phosphate + ADP + H+ (EC 2.7.1.8; GLUCOSAMINE-KINASE-RXN)
   enzyme: glucosamine kinase, encoded by glk (b2388); evidence: experimental, PMID 1097393
- a nucleoside triphosphate + a double-stranded RNA => diphosphate + a double-stranded RNA (EC 2.7.7.6; DNA-DIRECTED-RNA-POLYMERASE-RXN)
   enzyme: RNA polymerase, encoded by rpoB (b3987) + rpoC (b3988) + rpoA (b3295); evidence: experimental, PMID 13895983
- 4-hydroxy-L-threonine + ATP => H+ + 4-phospho-hydroxy-L-threonine + ADP (EC 2.7.1; RXN0-6564)
   enzyme: 4-hydroxythreonine kinase, encoded by thrB (b0003); Km 4-hydroxy-L-threonine 2000 µM; evidence: experimental, PMID 6150934, 21119630
- lipid A-core oligosaccharide (E. coli K-12 core type) + di-trans,octa-cis-undecaprenyl diphosphate => lipid A-core 1-diphosphate + di-trans,octa-cis-undecaprenyl phosphate (EC 2.7.4.29; RXN0-5383; location: periplasm)
   enzyme: lipid A-core phosphotransferase, encoded by lpxT (b2174); inhibited by small regulatory membrane protein PmrR; evidence: experimental, PMID 18047581
- H+ + 2 ATP => 5',5'''-diadenosine tetraphosphate + diphosphate (EC 2.7.7; RXN0-5208)
   enzyme: Ap4A synthetase, encoded by lysU (b4129); cofactors: Mg2+, L-lysine; activated by Zn2+; Km ATP 2700 µM; kcat ATP 6.3 /s; evidence: experimental, PMID 3325036, 16884494, 2554306, 2172926, 7782306, 23121660, 5338216. Note: Stimulation of Ap4A synthetase activity by zinc is unlikely to play a role in vivo [PMID 2554306].
   enzyme: Ap4A synthetase, encoded by entE (b0594); Km 5',5'''-diadenosine tetraphosphate 400 µM; evidence: experimental, PMID 19852513
- a deoxyribonucleoside triphosphate + DNAn => DNAn + 2 phosphate (EC 2.7.7.7; RXN-20927)
   enzyme: DNA polymerase, encoded by dinB (b0231); evidence: experimental, PMID 29850882
- ATP + long chain polyphosphate <=> ADP + long chain polyphosphate (EC 2.7.4.1; POLYPHOSPHATE-KINASE-RXN)
   enzyme: polyphosphate kinase, encoded by ppk (b2501); activated by guanidinium, diphosphate, Mn2+, Mg2+, Co2+; inhibited by potassium chloride, Zn2+, diphosphate (competitive), ADP (competitive), guanidinium, ammonium sulfate, Cu2+; Km ADP 72 µM, ADP 180 µM, ADP 250 µM, ATP 1400 µM, ADP 179 µM, ATP 2000 µM; kcat ADP 10.5 /s, ATP 23.6 /s; evidence: experimental, PMID 2164013, 1316760
- a 5'-phospho-DNA + ATP + H+ => an adenosine-5'-diphospho-5'-[DNA] + diphosphate (EC 2.7.7; RXN0-6556)
   enzyme: DNA 5' adenylyl transferase, encoded by rtcA (b4475); evidence: experimental, PMID 21098490. Note: Both DNA and RNA can serve as substrates [PMID 21098490].
- 2 GTP => cyclic di-3',5'-guanylate + 2 diphosphate (EC 2.7.7.65; RXN0-5359)
   enzyme: diguanylate cyclase, encoded by dgcN (b2604); evidence: experimental, PMID 27507823
   enzyme: diguanylate cyclase, encoded by dgcP (b1794); evidence: experimental, PMID 15716451
   enzyme: diguanylate cyclase, encoded by dgcT (b1025); evidence: experimental, PMID 18713317, 20576684
   enzyme: diguanylate cyclase, encoded by dgcC (b0385); cofactors: Mn2+; Km GTP 2 µM; evidence: experimental, PMID 19707751, 20576684, 32534064
   enzyme: diguanylate cyclase, encoded by dosC (b1490); evidence: experimental, PMID 19764732, 21067162, 26527135
   enzyme: diguanylate cyclase, encoded by dgcZ (b1535); inhibited by Zn2+ (allosteric), cyclic di-3',5'-guanylate (noncompetitive), cyclic di-3',5'-guanylate; Km GTP 35 µM, GTP 17 µM; evidence: experimental, PMID 23769666, 18713317, 19460094, 20582742, 31418899
   enzyme: diguanylate cyclase, encoded by dgcQ (b1956); activated by UTP; inhibited by N-carbamoyl-L-aspartate; evidence: experimental, PMID 28892259. Note: Assays were performed using the isolated C-terminal diguanylate cyclase domain of DgcQ [PMID 28892259].
   enzyme: diguanylate cyclase, encoded by dgcJ (b1786); evidence: experimental, PMID 34903052
   enzyme: diguanylate cyclase, encoded by dgcM (b1341); evidence: experimental, PMID 20576684, 17010156
   enzyme: diguanylate cyclase, encoded by dgcE (b2067); evidence: computational
- ATP + a 1,2-diacyl-sn-glycerol => H+ + a 1,2-diacyl-sn-glycerol-3-phosphate + ADP (EC 2.7.1.107; DIACYLGLYKIN-RXN)
   enzyme: diacylglycerol kinase, encoded by dgkA (b4042); cofactors: Mg2+, Mn2+; activated by a cardiolipin, a phospholipid, a lipid (allosteric); inhibited by 1,3-dioctanoylglycerol, 1,2-dioctanoyl-3-methyl-1,2,3-butanetriol, 1,2-dioctanoyl-1,2,6-hexanetriol, 1-monopalmitoylethylene glycol, a 1,2-diacyl-sn-glycerol, 2-oleoylglycerol, 1,2-di-O-octylglycerol, 2,3-dioctanoylglyceramide, sn-1,2-di(2-propylpentanoyl)glycerol, 1,2-dioctanoyl-1,2,4-butanetriol, 1,3-dioctanoyl-1,2,3-butanetriol, 1,2-dioctanoyl-1,2,3-butanetriol, 1,2-di-S-octyl-1,2-dimercapto-3-propanol, 1,2-dioctanoyl-1-amino-2,3-propanediol, Ca2+; Km ATP 1200 µM, ATP 300 µM, a 1,2-diacyl-sn-glycerol 62 µM, a 1,2-diacyl-sn-glycerol 20 µM, ATP 340 µM, ATP 1400 µM; kcat ATP 12 /s; evidence: experimental, PMID 5500187, 1323028, 2828054, 4573983, 218816, 6269883, 6277376, 6303781, 2984194, 3009449, 3021764, 2155227, 9305868, 10220339, 11444964, 11732909, 12686537, 12974643, 20666483, 21423170. Note: The enzyme was first isolated from E. coli B [PMID 14342303].  The enzyme requires a second divalent cation in addition to Mg·ATP; activity is stimulated by phospholipids such as cardiolipin [PMID 3009449, 3021764]. Activity of the enzyme can also be measured in C14-based lysophospholipid detergent micelles [PMID 20666483].  The enzyme has very broad substrate specificity. A large number of diacylglycerols, monoacylglycerols, alkylglycerols and diacylglycerol analogues are phosphorylated. The most critical determinant for activity are the sn-3-hydroxyl and sn-1 ester moieties [PMID 2155227].
- pantetheine + ATP => 4'-phosphopantetheine + ADP + H+ (EC 2.7.1.34; PANTETHEINE-KINASE-RXN)
   enzyme: pantetheine kinase, encoded by coaA (b3974); Km pantethine 300 µM, pantetheine 91 µM, ATP 150 µM, pantetheine 60 µM; kcat pantethine 1.05 /s, pantetheine 0.32 /s, ATP 1.48 /s, pantetheine 1.03 /s; evidence: experimental, PMID 21551303, 16357994, 24814884. Note: Assays with pantethine by [PMID 21551303] were performed in the presence of reducing agent, thereby enabling the spontaneous formation of the free thiol pantetheine.
- an MDO-O-glucose + an L-1-phosphatidyl-glycerol <=> an osmoregulated periplasmic glucan with phosphoglycerol substituent + a 1,2-diacyl-sn-glycerol + H+ (EC 2.7.8.20; PGLYCEROLTRANSI-RXN; location: periplasmic space (sensu Gram-negative Bacteria))
   enzyme: phosphoglycerol transferase, encoded by opgB (b4359); cofactors: Mn2+; evidence: experimental, PMID 6296144
- CTP + a 2,3,4-saturated L-phosphatidate + H+ => diphosphate + a CDP-2,3,4-saturated-diacylglycerol (EC 2.7.7.41; RXN0-5515)
   enzyme: CTP:2,3,4-saturated L-phosphatidate cytidylyltransferase, encoded by cdsA (b0175); cofactors: Mg2+, K+; activated by AMP, Brij 97, a phospholipid, digitonin; inhibited by EDTA, dCTP (competitive), CTP (competitive); evidence: experimental, PMID 30751, 2995359. Note: The enzyme has an absolute requirement for a divalent cation, and K+ also enhanced activity [PMID 30751]. The catalyzed reaction is reversible in vitro [PMID 2995359]. The enzyme has been shown to utilize both CTP and dCTP nucleotides in vitro, producing both CDP-diacylglycerol and dCDP-diacylglycerol. These two products also occur in vivo although their physiological significance is not known. The enzyme did not utilize ATP, UTP, dATP, dTTP or dGTP [PMID 30751, 6273438].  The enzyme strikingly preferred a 1,2-diacyl-sn-glycerol-3-phosphate (phosphatidic acid) substrates containing at least one double bond in their fatty acyl moieties. The routine assay substrate was phosphatidic acid made from egg phosphatidylcholine [PMID 2995359].
- an L-1-phosphatidyl-ethanolamine + lipid A-core oligosaccharide (E. coli K-12 core type) + H+ => a 1,2-diacyl-sn-glycerol + lipid A-core-phosphoethanolamine (hep II) (EC 2.7.8; RXN-14363; location: periplasmic space (sensu Gram-negative Bacteria))
   enzyme: phosphoethanolamine transferase, encoded by eptC (b3955); evidence: experimental, PMID 23372159
- a [protein]-L-histidine + ATP => a protein-Nτ-phospho-L-histidine + ADP + H+ (EC 2.7.13.2; 2.7.13.2-RXN)
   enzyme: protein-histidine tele-kinase, encoded by cpxA (b3911); evidence: experimental, PMID 24492262
- glucosyl-(heptosyl)2-Kdo2-lipid A + ATP => H+ + glucosyl-(heptosyl)2-Kdo2-lipid A-phosphate + ADP (EC 2.7.1.235; RXN0-5121)
   enzyme: lipopolysaccharide core heptose (I) kinase, encoded by waaP (b3630); cofactors: Mg2+; Km ATP 130 µM, glucosyl-(heptosyl)2-Kdo2-lipid A 76 µM; evidence: experimental, PMID 9756860, 11069912. Note: Lipopolysaccharide (LPS) purified from a waaP mutant was used as the acceptor in the in vitro assay. Mg2+ was required for activity and Ca2+ could not substitute [PMID 11069912].
- ATP + 1-deoxy-D-xylulose => H+ + 1-deoxy-D-xylulose 5-phosphate + ADP (EC 2.7.1; RXN0-382)
   enzyme: 1-deoxy-D-xylulose kinase, encoded by xylB (b3564); cofactors: Mg2+; evidence: experimental, PMID 11168365. Note: The rate of phosphorylation of 1-deoxy-D-xylulose is 32-fold lower than the rate of phosphorylation of D-xylulose [PMID 11168365].
- H+ + thiamine diphosphate + ADP <=> adenosine thiamine triphosphate + phosphate (EC 2.7.7; RXN0-5291)
   enzyme: ThDP adenylyl transferase, gene not recorded; cofactors: Mn2+; Km thiamine diphosphate 4200 µM; evidence: experimental, PMID 17705845
- GTP + AMP <=> GDP + ADP (EC 2.7.4.4; RXN-14074)
   enzyme: AMP kinase (GTP), encoded by adk (b0474); evidence: experimental, PMID 8650159
- N-acetyl-D-glucosamine + ATP => N-acetyl-D-glucosamine-6-phosphate + H+ + ADP (EC 2.7.1.59; N-ACETYLGLUCOSAMINE-KINASE-RXN)
   enzyme: N-acetyl-D-glucosamine kinase, encoded by nagK (b1119); inhibited by ADP; Km ATP 900 µM, β-D-glucopyranose 37000 µM, N-acetyl-D-glucosamine 342 µM, ATP 896 µM; kcat β-D-glucopyranose 9.2 /s; evidence: experimental, PMID 15489439, 15157072
- H+ + ATP + ADP => 5',5'''-diadenosine triphosphate + diphosphate (EC 2.7.7; RXN0-5209)
   enzyme: Ap3A synthetase, encoded by lysU (b4129); cofactors: L-lysine; activated by Zn2+; evidence: experimental, PMID 16884494, 5338216
- β-D-fructofuranose + ATP => H+ + β-D-fructofuranose 6-phosphate + ADP (EC 2.7.1.4; FRUCTOKINASE-RXN)
   enzyme: fructokinase, encoded by mak (b0394); cofactors: Mg2+; inhibited by D-mannosamine (competitive); Km β-D-fructofuranose 1300 µM, ATP 1.8 µM, β-D-fructofuranose 300 µM; kcat β-D-fructofuranose 14 /s; evidence: experimental, PMID 10677538, 11742072, 5342371, 4557975, 15157072
- ATP + a 5'-phospho-ribonucleoside-[RNA] + H+ => a 5'-(5'-diphosphoadenosine)-(ribonucleoside)-[RNA] + diphosphate (EC 2.7.7; RXN-17916)
   enzyme: RNA 5' adenylyl transferase, encoded by rtcA (b4475); evidence: experimental, PMID 21098490. Note: Both DNA and RNA can serve as substrates [PMID 21098490].
- α-D-Kdo-(2→4)-α-D-Kdo-(2→6)-lipid A + di-trans,octa-cis-undecaprenyl diphosphate => α-D-Kdo-(2→4)-α-D-Kdo-(2→6)-lipid A 1-diphosphate + di-trans,octa-cis-undecaprenyl phosphate (EC 2.7.4.29; RXN-16281; location: periplasm)
   enzyme: Kdo2-lipid A phosphotransferase, encoded by lpxT (b2174); evidence: experimental, PMID 18047581. Note: This activity was assayed in vitro with purified LpxT, Kdo2-[4'-32P]lipid A and C55-PP
- a double-stranded RNA + phosphate => a double-stranded RNA + a nucleoside diphosphate (EC 2.7.7.56; TRNA-NUCLEOTIDYLTRANSFERASE-RXN)
   enzyme: phosphate-dependent exonuclease, encoded by rph (b3643). Note: The reaction is reversible in vitro, but probably unidirectional in vivo [PMID 1707683, 1512253].   The wild-type enzyme (i.e. not the truncated enzyme produced in E. coli K-12 MG1655) was purified and assayed by [PMID 1512253, 2455297]. Genetic interaction evidence: [PMID 23532845]
- an osmoregulated periplasmic glucan with phosphoglycerol substituent + an MDO-O-glucose <=> an MDO-O-glucose + an osmoregulated periplasmic glucan with phosphoglycerol substituent (EC 2.7.8.21; PGLYCEROLTRANSII-RXN; location: periplasmic space (sensu Gram-negative Bacteria))
   enzyme: phosphoglycerol transferase, encoded by opgB (b4359); cofactors: Mn2+; inhibited by β-gentiobiose (competitive); evidence: experimental
- an L-1-phosphatidyl-ethanolamine + lipid A-core oligosaccharide (E. coli K-12 core type) + H+ => a 1,2-diacyl-sn-glycerol + lipid A-core-1-pyrophosphoethanolamine (EC 2.7.8.43; RXN-14379; location: periplasmic space (sensu Gram-negative Bacteria))
   enzyme: phosphoethanolamine transferase, encoded by eptA (b4114); inhibited by a 1,2-diacyl-sn-glycerol; evidence: experimental, PMID 12184950, 15659161
- ATP + dGMP <=> ADP + dGDP (EC 2.7.4.13, 2.7.4.12; GMKALT-RXN)
   enzyme: deoxyguanylate kinase, encoded by gmk (b3648); evidence: experimental, PMID 16690197. Note: The data from [PMID 5333666] are for E. coli B. Guanylate kinase was shown to be highly specific for both GMP and dGMP. ATP and dATP were the preferred phosphoryl donors with relative rates of 100% and 84% respectively for dGMP phosphorylation. The relative rate for GTP was 1.5% and CTP was ineffective [PMID 5333666].  The catalytic rate of dGMP phosphorylation was reported to be 30% of the rate of GMP phosphorylation [PMID 16690197].
- a [protein]-L-histidine + ATP => a protein-N-phospho-L-histidine + ADP + H+ (EC 2.7.13.3; 2.7.13.3-RXN)
   enzyme: protein histidine auto-kinase, encoded by barA (b2786); evidence: experimental, PMID 11022030, 1574005
   enzyme: protein-histidine autokinase, encoded by dcuS (b4125); evidence: experimental, PMID 12167640
   enzyme: protein-histidine autokinase, encoded by baeS (b2078); evidence: computational, experimental, PMID 8282725
   enzyme: protein-histidine autokinase, encoded by rstB (b1609), hprS (b1968), glrK (b2556); evidence: experimental, PMID 15522865
   enzyme: protein-histidine autokinase, encoded by kdpD (b0695); evidence: experimental, PMID 8223625, 8276778
   enzyme: protein-histidine autokinase, encoded by creC (b4399); evidence: experimental, PMID 2228961, 15522865
   enzyme: protein histidine autokinase, encoded by arcB (b3210); inhibited by waldiomycin; evidence: computational, experimental, PMID 1512197, 2201868
   enzyme: protein-histidine autokinase, encoded by phoQ (b1129); evidence: experimental, PMID 10464230, 15522865
   enzyme: protein-histidine autokinase, encoded by narX (b1222); evidence: experimental, PMID 8473280
   enzyme: protein-histidine autokinase, encoded by evgS (b2370); inhibited by waldiomycin; evidence: experimental, PMID 9535079
   enzyme: protein-histidine auto-kinase, encoded by zraS (b4003); evidence: experimental, PMID 15522865
   enzyme: protein histidine autokinase, encoded by rcsC (b2218); evidence: experimental, PMID 11309126
   enzyme: protein-histidine autokinase, encoded by uhpB (b3668); evidence: experimental, PMID 11739766, 3042748
   enzyme: protein-histidine autokinase, encoded by glnL (b3869); evidence: experimental, PMID 2874557
   enzyme: protein-histidine autokinase, encoded by dpiB (b0619); evidence: experimental, PMID 19202292
   enzyme: protein-histidine autokinase, encoded by basS (b4112); evidence: experimental, PMID 8282725
   enzyme: protein-histidine autokinase, encoded by torS (b0993); evidence: experimental, PMID 9135110
   enzyme: protein histidine autokinase, encoded by atoS (b2219); evidence: experimental, PMID 16153782, 18534200
   enzyme: protein-histidine autokinase, encoded by qseC (b3026); evidence: computational, PMID 11929534
   enzyme: protein-histidine autokinase, encoded by pyrS (b2380); evidence: experimental, PMID 23222720
   enzyme: protein-histidine autokinase, encoded by narQ (b2469); evidence: experimental, PMID 8501030, 1508040
   enzyme: protein-histidine autokinase, encoded by btsS (b2126); evidence: experimental, PMID 22685278
   enzyme: protein-histidine autokinase, encoded by phoR (b0400); evidence: experimental, PMID 2693738, 12533489
   enzyme: protein-histidine autokinase, encoded by envZ (b3404); inhibited by waldiomycin; evidence: experimental, PMID 2558046
- a nucleoside diphosphate + ATP => a nucleoside triphosphate + ADP (EC 2.7.4.6; NUCLEOSIDE-DIP-KIN-RXN)
   enzyme: nucleoside diphosphate kinase, encoded by ndk (b2518); cofactors: Mg2+; inhibited by diphosphate, GTP (competitive), GDP (competitive), GTP, ADP (competitive); evidence: experimental, PMID 214126. Note: Nucleoside diphosphate kinase exhibits broad substrate specificity. The reaction mechanism is an ordered bi-molecular ping-pong type. [PMID 214126]
- ATP + 4-deoxypyridoxine => ADP + 4-deoxypyridoxine 5'-phosphate + H+ (EC 2.7.1.35; RXN0-7436)
   enzyme: 4-deoxypyridoxine kinase, encoded by pdxK (b2418); evidence: experimental, PMID 37040165
- a single stranded DNA + n ribonucleoside triphosphate => ssDNA/pppN(pN)n-1 hybrid + n-1 diphosphate (EC 2.7.7.102, 2.7.7.101; RXN0-5021)
   enzyme: DNA primase, encoded by dnaG (b3066); cofactors: Mg2+; evidence: experimental, PMID 340457, 1097446
- 2 L-1-phosphatidyl-ethanolamine + cellulose <=> 2 1,2-diacyl-sn-glycerol + phosphoethanolamine cellulose (EC 2.7.8; RXN-19630)
   enzyme: celulose phosphoethanolamine transferase, encoded by bcsG (b3538); evidence: experimental, PMID 29348238, 32152228. Note: The catalytic mechanism has been investigated using the purified pEtN transferase domain (Ala-164 - Gln-559) of BcsG from E. coli K-12;
- a deoxyribonucleoside triphosphate + DNAn => diphosphate + DNAn (EC 2.7.7.7; DNA-DIRECTED-DNA-POLYMERASE-RXN)
   enzyme: DNA polymerase, encoded by dnaE (b0184); cofactors: Mg2+; evidence: experimental, PMID 4560196, 1089643. Note: This enzyme can also use divalent manganese ion as a cofactor [PMID 788784].
   enzyme: DNA polymerase, encoded by polA (b3863); cofactors: Mg2+; evidence: experimental, PMID 13563463, 13563462
   enzyme: DNA polymerase, encoded by dinB (b0231); cofactors: Mg2+; evidence: experimental, PMID 10488344
   enzyme: DNA polymerase, encoded by umuD (b1183) + umuC (b1184); evidence: experimental, PMID 10542196, 10430871
   enzyme: DNA polymerase, encoded by polB (b0060); cofactors: Mg2+; inhibited by aphidicolin (competitive); evidence: experimental, PMID 4927672, 2684981
- an L-1-phosphatidyl-ethanolamine + α-D-Kdo-(2→4)-α-D-Kdo-(2→6)-lipid A => a 1,2-diacyl-sn-glycerol + 7-O-[2-aminoethoxy(hydroxy)phosphoryl]-α-D-Kdo-(2→4)-α-D-Kdo-(2→6)-lipid A (EC 2.7.8.42; RXN-16286; location: periplasmic space (sensu Gram-negative Bacteria))
   enzyme: Kdo2-lipid A phosphoethanolamine 7''-transferase, encoded by eptB (b3546); evidence: experimental, PMID 15795227
- D-mannopyranose + ATP => D-mannopyranose 6-phosphate + ADP + H+ (EC 2.7.1.7; MANNKIN-RXN)
   enzyme: mannokinase, encoded by mak (b0394); cofactors: Mg2+; inhibited by D-mannosamine (competitive); Km D-fructose 300 µM, D-mannopyranose 200 µM; evidence: experimental, PMID 15157072, 5342371, 4557975
- FAD + a [protein]-L-threonine => a [protein]-FMN-L-threonine + AMP (EC 2.7.1.180; RXN-14461; location: periplasm)
   enzyme: FAD:protein FMN transferase, encoded by ftp (b2214); evidence: experimental, PMID 26626129
- L-glycero-L-galacto-octuluronate + ATP => L-glycero-L-galacto-octuluronate-1-phosphate + ADP + H+ (EC 2.7.2; RXN-21533)
   enzyme: L-glycero-L-galacto-octuluronate kinase, encoded by ydjH (b1772); Km L-glycero-L-galacto-octuluronate 770 µM; kcat L-glycero-L-galacto-octuluronate 16.2 /s; evidence: experimental, PMID 31314509
- an insertion sequence element IS30 <=> an insertion sequence IS30 with integrated transposon (EC 2.7.7; RXN0-5131)
   enzyme: transposase, encoded by insI2 (b1404), insI3 (b4284)
   enzyme: transposase, encoded by insI1 (b0256); evidence: experimental, PMID 9303555
- thiamine + ATP => H+ + thiamine phosphate + ADP (EC 2.7.1.89; THIKIN-RXN)
   enzyme: thiamine kinase, encoded by thiK (b1106); cofactors: Mg2+; activated by K+, ammonium; Km thiamine 2.8 µM; evidence: experimental, PMID 6284709
- ATP + a double-stranded RNA => diphosphate + a double-stranded RNA (EC 2.7.7.19; POLYNUCLEOTIDE-ADENYLYLTRANSFERASE-RXN)
   enzyme: poly(A) polymerase, encoded by pcnB (b0143); Km ATP 130 µM; evidence: experimental, PMID 17040898
- an L-1-phosphatidyl-ethanolamine + lipid A-core oligosaccharide (E. coli K-12 core type) => a 1,2-diacyl-sn-glycerol + lipid A-core oligosaccharide phosphoethanolamine (KdoII) (EC 2.7.8.42; RXN-22561; location: periplasm)
   enzyme: phosphoethanolamine transferase (KdoII), encoded by eptB (b3546); evidence: curator inference, PMID 11042192
- a single-stranded RNA + phosphate <=> a single-stranded RNA + a nucleoside diphosphate (EC 2.7.7.8; 2.7.7.8-RXN)
   enzyme: polynucleotide phosphorylase, encoded by pnp (b3164); cofactors: Mg2+; inhibited by 6-azauridine diphosphate; evidence: experimental, PMID 13438894
- an L-1-phosphatidyl-ethanolamine + α-Kdo-(2->4)-α-Kdo-(2->6)-lipid IVA => a 1,2-diacyl-sn-glycerol + 7-O-[2-aminoethoxy(hydroxy)phosphoryl]-α-D-Kdo-(2→4)-α-D-Kdo-(2→6)-lipid IVA (EC 2.7.8.42; RXN0-4581; location: periplasmic space (sensu Gram-negative Bacteria))
   enzyme: Kdo2-lipid VIA phosphoethanolamine 7''-transferase, encoded by eptB (b3546); evidence: experimental, PMID 15795227
- an L-1-phosphatidyl-glycerol + ATP => an L-1-phosphatidylglycerol-phosphate + ADP + H+ (EC 2.7.1; RXN0-5223)
   enzyme: lipid kinase, encoded by yegS (b2086); cofactors: Ca2+; Km an L-1-phosphatidyl-glycerol 700 µM; evidence: experimental, PMID 17351295. Note: Enzymatic activity is absolutely dependent on the presence of a metal ion (Ca2+ or Mg2+); the activity profile with these two metal ions is complex [PMID 17351295].
- a tRNA precursor + 2 CTP + ATP => a tRNA containing a 3' CCA end + 3 diphosphate (EC 2.7.7.72; TRNA-CYTIDYLYLTRANSFERASE-RXN)
   enzyme: CCA tRNA nucleotidyltransferase, encoded by cca (b3056); cofactors: Mg2+; Km ATP 810 µM, CTP 230 µM, a tRNA precursor 28.65 µM, ATP 144 µM, CTP 332 µM, ATP 330 µM, CTP 30 µM, a tRNA precursor 20 µM; kcat CTP 0.212 /s, CTP 0.0121667 /s, ATP 0.265 /s; evidence: experimental, PMID 4597454, 6176445, 3516995, 9510330, 11926813, 15304219, 16171400, 18226598, 18466919, 19696158, 22001019. Note: Initial purification and characterization of the enzyme was done in E. coli B, e.g. [PMID 5498070, 5545070, 5545071, 4927556, 4927557, 328503, 18468], and MRE 600 [PMID 4922328, 417990, 8660309, 9581565].  Kinetic parameters in the presence of Mn2+ or Mg2+ have been determined; nucleotide incorporation experiments suggest that Mg2+ is the physiologically relevant metal ion [PMID 16171400].
- MoO2-molybdopterin cofactor + molybdopterin + 2 GTP + 3 H+ => bis(guanylyl molybdopterin cofactor) + 2 diphosphate + H2O (EC 2.7.7.77; RXN-21601)
   enzyme: bis(molybdenum cofactor) synthase, encoded by mobA (b3857); evidence: experimental, PMID 24003231. Note: MobA was cloned with an N-terminal His6 tag in E. coli BL21(DE3) cells, and the recombinant protein was purified to homogeneity..When incubated in the presence of MoO2-molybdopterin cofactor, MgCl2 and GTP. The enzyme intially formed guanylyl molybdenum cofactor [PMID 24003231].  Analysis of MobA protein repurified after incubation with MoO2-molybdopterin cofactor revealed an MPT/molybdenum ratio close to 2:1, irrespective of the presence or absence of GTP and MgCl2, suggesting that two MPT units were bound to a single molybdenum ion on MobA, in the form of bis(molybdenum cofactor) [PMID 24003231].  Upon further incubation with additional GTP, it was shown that the content of molybdenum in the MobA samples went down to 50% (for a 9-fold excess of GTP) and 20% (for an 80-fold excess of GTP), suggesting the potential formation of bis(guanylyl molybdopterin cofactor) on MobA. This was confirmed by measuring the phosphorus/molybdenum ratios on MobA. In addition, the product fromed by MobA was shown to convert apo-TorA to fully active holo-TorA, confirming that it was indeed bis(guanylyl molybdopterin cofactor) [PMID 24003231].
- ATP + a [protein]-L-tyrosine => ADP + a protein-L-tyrosine phosphate + H+ (EC 2.7.10.1, 2.7.10.3, 2.7.12.1, 2.7.10.2; 2.7.10.1-RXN)
   enzyme: protein-tyrosine kinase, encoded by etk (b0981); evidence: experimental, PMID 12657060
   enzyme: tyrosine kinase, encoded by wzc (b2060); evidence: experimental, PMID 11527960, 12851388, 10348860
